References for The Adiponectin (Adiponectin) Family (TC 8.A.94)
============================================================

Deans, M.R., J.M. Peterson, and G.W. Wong. (2010). Mammalian Otolin: a multimeric glycoprotein specific to the inner ear that interacts with otoconial matrix protein Otoconin-90 and Cerebellin-1. PLoS One 5: e12765.
Hicks, D.F., N. Goossens, A. Blas-GarcĂ­a, T. Tsuchida, B. Wooden, M.C. Wallace, N. Nieto, A. Lade, B. Redhead, A.I. Cederbaum, J.T. Dudley, B.C. Fuchs, Y.A. Lee, Y. Hoshida, and S.L. Friedman. (2017). Transcriptome-based repurposing of apigenin as a potential anti-fibrotic agent targeting hepatic stellate cells. Sci Rep 7: 42563.
Matthews, P.M., A. Pinggera, D. Kampjut, and I.H. Greger. (2021). Biology of AMPA receptor interacting proteins - From biogenesis to synaptic plasticity. Neuropharmacology 197: 108709.
Shao, Y., C. Li, W. Xu, P. Zhang, W. Zhang, and X. Zhao. (2017). miR-31 Links Lipid Metabolism and Cell Apoptosis in Bacteria-Challenged Apostichopus japonicus via Targeting CTRP9. Front Immunol 8: 263.
Tardelli, M., V. Moreno-Viedma, M. Zeyda, B.K. Itariu, F.B. Langer, G. Prager, and T.M. Stulnig. (2017). Adiponectin regulates aquaglyceroporin expression in hepatic stellate cells altering their functional state. J Gastroenterol Hepatol 32: 253-260.
Xin, Y., X. Lyu, C. Wang, Y. Fu, S. Zhang, C. Tian, Q. Li, and D. Zhang. (2014). Elevated circulating levels of CTRP1, a novel adipokine, in diabetic patients. Endocr J 61: 841-847.
Yamauchi, T., J. Kamon, H. Waki, Y. Terauchi, N. Kubota, K. Hara, Y. Mori, T. Ide, K. Murakami, N. Tsuboyama-Kasaoka, O. Ezaki, Y. Akanuma, O. Gavrilova, C. Vinson, M.L. Reitman, H. Kagechika, K. Shudo, M. Yoda, Y. Nakano, K. Tobe, R. Nagai, S. Kimura, M. Tomita, P. Froguel, and T. Kadowaki. (2001). The fat-derived hormone adiponectin reverses insulin resistance associated with both lipoatrophy and obesity. Nat. Med. 7: 941-946.